Causal activity model. Organism: Saccharomyces cerevisiae S288C.

Other statements:
- CPX-1071 (located in nucleus) [curator inference: PMID 22885009]
- CPX-1317 (located in plasma membrane) [direct assay: PMID 10777497]
- CPX-1318 (located in plasma membrane) [direct assay: PMID 10777497]
- CPX-1362 (located in nucleus) [curator inference: PMID 17636031]
- CPX-1380 (located in endomembrane system) [direct assay: PMID 16874307]
- CPX-1382 (located in endomembrane system) [author statement supported by traceable reference: PMID 16874307]
- CPX-1623 (located in endosome membrane) [direct assay: PMID 20305637]
- CPX-1625 (located in vacuolar membrane) [direct assay: PMID 40159992]
- CPX-1632 (located in nucleus) [author statement supported by traceable reference: PMID 23633143]
- CPX-1640 (located in nucleus) [curator inference: PMID 25562780]
- CPX-166 (located in lipid droplet) [direct assay: PMID 11442630]
- CPX-1672 (located in cis-Golgi network) [direct assay: PMID 9430634]
- CPX-1687 (located in nucleoplasm) [direct assay: PMID 12411502]
- CPX-1688 (located in cytoplasm) [mutant phenotype: PMID 8539622]
- CPX-1690 (located in nucleus) [direct assay: PMID 16611745]
- CPX-1696 (located in nucleus) [direct assay: PMID 19218424]
- CPX-1697 (located in cellular bud neck) [direct assay: PMID 17853895]
- CPX-1697 (located in incipient cellular bud site) [direct assay: PMID 17853895]
- CPX-1708 (located in nucleus) [curator inference: PMID 8621533]
- CPX-1709 (located in nucleus) [curator inference: PMID 18996839]
- CPX-1718 (located in Golgi apparatus) [direct assay: PMID 12686613]
- CPX-1720 (located in nucleus) [curator inference: PMID 22004424]
- CPX-1742 (located in cytoplasm) [author statement supported by traceable reference: PMID 10550050]
- CPX-1743 (located in cytosolic ribosome) [direct assay: PMID 11274393]
- CPX-1787 (located in endoplasmic reticulum) [direct assay: PMID 9822591]
- CPX-1787 (located in nuclear envelope) [direct assay: PMID 9822591]
- CPX-1811 (located in chromatin) [direct assay: PMID 9122169]
- CPX-1814 (located in nucleolus) [author statement supported by traceable reference: PMID 23139418]
- CPX-1831 (part of eukaryotic 43S preinitiation complex) [direct assay: PMID 33289941]
- CPX-1833 (located in endoplasmic reticulum membrane) [direct assay: PMID 20826819]
- CPX-1846 (located in nucleus) [mutant phenotype: PMID 16299494]
- CPX-1850 (located in cytoplasm) [high throughput direct assay: PMID 14562095]
- CPX-1853 (located in nucleus) [curator inference: PMID 12200444]
- CPX-1863 (located in cytoplasm) [direct assay: PMID 15150670]
- CPX-1873 (located in nucleolus) [author statement supported by traceable reference: PMID 22167472]
- CPX-1886 (part of spliceosomal complex) [direct assay: PMID 16357217]
- CPX-2091 (located in nucleus) [curator inference: PMID 32379761]
- CPX-2101 (located in nucleus) [curator inference: PMID 26145172]
- CPX-2110 (located in nucleus) [curator inference: PMID 16369485]
- CPX-2112 (located in nucleus) [curator inference: PMID 23746845]
- CPX-2122 (located in nucleus) [author statement supported by traceable reference: PMID 24034246]
- CPX-232 (located in cytosol) [direct assay: PMID 14966266]
- CPX-232 (located in vacuolar membrane) [direct assay: PMID 14966266]
- CPX-2800 (located in cytoplasm) [direct assay: PMID 12562756]
- CPX-2902 (located in nucleus) [curator inference: PMID 9287349]
- CPX-2935 (located in cytosol) [mutant phenotype: PMID 20462952]
- CPX-2944 (located in nucleus) [curator inference: PMID 20484375]
- CPX-3211 (located in nucleus) [author statement supported by traceable reference: PMID 37490041]
- CPX-3284 (located in cytoplasm) [direct assay: PMID 16585272]
- CPX-3284 (located in nucleolus) [direct assay: PMID 16585272]
- CPX-3294 (located in cytoplasm) [author statement supported by traceable reference: PMID 31104843]
- CPX-43 (part of spliceosomal complex) [author statement supported by traceable reference: PMID 10377396]
- CPX-5441 (located in synaptonemal complex) [author statement supported by traceable reference: PMID 30566683]
- CPX-545 (located in nucleus) [curator inference: PMID 10799539]
- CPX-582 (located in cytosol) [direct assay: PMID 7052008]
- CPX-583 (located in cytosol) [direct assay: PMID 7052008]
- CPX-609 (located in endoplasmic reticulum membrane) [author statement supported by traceable reference: PMID 15718142]
- CPX-684 (located in nucleus) [curator inference: PMID 15598821]
- CPX-729 (located in nucleolus) [author statement supported by traceable reference: PMID 10733567]
- CPX-781 (located in cytosol) [curator inference: PMID 10545125]
- CPX-782 (located in cytosol) [curator inference: PMID 10545125]
- CPX-999 (located in nucleus) [curator inference: PMID 22438580]

Gene products: CPX-1071, CPX-1317, CPX-1318, CPX-1362, CPX-1380, CPX-1382, CPX-1623, CPX-1625, CPX-1632, CPX-1640, CPX-166, CPX-1672, CPX-1687, CPX-1688, CPX-1690, CPX-1696, CPX-1697, CPX-1708, CPX-1709, CPX-1718, CPX-1720, CPX-1742, CPX-1743, CPX-1787, CPX-1811, CPX-1814, CPX-1831, CPX-1833, CPX-1846, CPX-1850, CPX-1853, CPX-1863, CPX-1873, CPX-1886, CPX-2091, CPX-2101, CPX-2110, CPX-2112, CPX-2122, CPX-232, CPX-2800, CPX-2902, CPX-2935, CPX-2944, CPX-3211, CPX-3284, CPX-3294, CPX-43, CPX-5441, CPX-545, CPX-582, CPX-583, CPX-609, CPX-684, CPX-729, CPX-781, CPX-782, CPX-999

Model: CC for complexes 5